Understanding the Potential of Genome Editing in Parkinson’s Disease
Understanding the Potential of Genome Editing in Parkinson’s Disease. David Arango, et al. Int J Mol Sci. 2021 Sep;22(17):9241. PMC8430539, F1

(a) Schematic of the normal autophagic, mitochondrial, and lysosomal pathways. The tight relationship between these pathways that become altered in PD enables the recycling of deficient organelles and degradation of outer material. Black solid arrows show the normal biological pathway. (b) Schematic of PD disrupted pathways. Dotted arrows indicate an up-regulation of the biological pathway specified due to variants in the genes involved. Meanwhile, inhibiting dotted lines indicate the down-regulation/inhibition of the biological pathway specified due to gene variants. Colored solid arrows show biological pathways that become disrupted in PD. Accumulation of damaged mitochondria and Lewy bodies due to dysfunctional lysosome degradation generates the typical PD physiopathology. Designed with biorender.com.
